SynGO synapse annotation of Prune2
Organism: Mus musculus
Type: Gene Ontology causal activity model
Rationale: Figure 2D-E): E shows specificity of antibodies against Prune2 isoform 5, here referred to as Olfaxin. Immunoblot analysis of HEK293 cells transfected with FLAG-tagged mouse Olfaxin or Caytaxin with shRNA targeting exon 26 of mice Olfaxin (left panel). The 52-kD signal was decreased by siRNA targeting exon 11 of human Olfaxin. Noteworthy is that in D, it is shown that anti-Olfaxin antibodies also detected higher molecular weight bands, which may be Prune2 isoforms or other cross-reactive proteins. Whether these bands remain after shRNA knockdown with Olfaxin is not shown. Figure 5A) Confocal micrographs of double immunofluorescence staining of Olfaxin andVGLUT1 in primary neurons of mouse OB shows colocalization of Olfaxin and VLGUT1. Figure 5D) Subcellular fractionation of whole brain lysate shows that Olfaxin is most prominently present in LS2, P2 and LP2. Figure 5E) Immunogold electron microscopy of Olfaxin (arrowheads) in adult mouse piriform cortex shows Olfaxin localization to the presynapse. Taken together, the paper shows the localiztion of Prune2 isoform 5 Olfaxin to the presynapse. Cross-reactivity of the antibody used in the assays could not be excluded.. Experimental description: Antibodies against Prune2 isoform 5, here referred to as Olfaxin was generated. In Figure 2C, epitopes used for generation of antibodies, anti-OlfN antibody against human amino acid sequence, and anti-Olf-C antibody against mouse amino acid sequence are underlined. OB from E14.5 C57BL/6J mice was trypsinized and dissociated by gentle trituration.
Gene products: Prune2

Annotated activities:
1. activity of Prune2 [PMID 23059019]
   occurs in: presynapse (part of glutamatergic synapse (part of cerebral cortex)) [PMID 23059019]